MNXR162560: R hydroxy phenyl acyl CoA thioesterase Phenyl C50

Reaction: 3 Hydroxy 5 phenylpentanoic acic (MNXM1092463) + CoA (MNXM727276) = 3 Hydroxyphenylpentanoyl CoA (MNXM1092464) + H2O (WATER)
Not balanced or not checked.
Compounds:
- 3 Hydroxy 5 phenylpentanoic acic (MNXM1092463; biggM:R_3hppta)
- CoA (MNXM727276; chebi:57287), C21H32N7O16P3S, charge -4, SMILES CC(C)(COP(=O)([O-])OP(=O)([O-])OC[C@H]1O[C@@H](N2C=NC3=C2N=CN=C3N)[C@H](O)[C@@H]1OP(=O)([O-])[O-])[C@@H](O)C(=O)NCCC(=O)NCCS
- 3 Hydroxyphenylpentanoyl CoA (MNXM1092464; biggM:R_3hpptcoa)
- H2O (WATER; mnx:WATER), H2O, charge 0, SMILES [H]O[H]

The same reaction in each source database:
- BiGG RHACOAEP50 (R hydroxy phenyl acyl CoA thioesterase Phenyl C50): Coenzyme A + H+ + 3 Hydroxy 5 phenylpentanoic acic = H2O H2O + 3 Hydroxyphenylpentanoyl CoA
